Target: GPR119
Organism: Homo sapiens
Identifier: Q8TDV5
Protein name: Glucose-dependent insulinotropic receptor

Regulation collected from pathway and interaction resources:
- Signalling regulators without a cited paper, each activates GPR119: GIP [KEGG]; TPH1 [HPMR, Wang]
- 5283454 acts on GPR119 [Guide2Pharma; PMID 16517404, 19901198, 23396314]
- 24996872 activates GPR119 [SIGNOR; PMID 31160049]

Intercellular roles and location: cell surface, extracellular, intracellular, plasma membrane, plasma membrane transmembrane, receptor, transmembrane